Caption: Proposed signaling pathway of bFGF in promoting the migration of human dermal fibroblasts by activating PI3K/Akt-Rac1-FAK-JNK signaling, which induces the cytoskeletal rearrangement needed for fibroblast migration
Paper: The Japanese Experience with Basic Fibroblast Growth Factor in Cutaneous Wound Management and Scar Prevention: A Systematic Review of Clinical and Biological Aspects. Mohamed Abdelhakim, et al. Dermatol Ther (Heidelb). 2020 Aug;10(4):569-587. PMC7367968, F2
Pathway figure: Proposed signaling pathway of bFGF in promoting the migration of human dermal fibroblasts by activating PI3K/Akt-Rac1-FAK-JNK signaling, which induces the cytoskeletal rearrangement needed for fibroblast migration
